Curated chemical-gene interactions, Comparative Toxicogenomics Database
Organism: Mus musculus

The compound results in increased expression of mRNA:
- Aldh1a1, Apod, Camk2a, Cckbr, Cdk5r1, Cnp, Foxp2, Gabra1, Gad2, Gfap, Gria4, Kcnip3, Kcnj4, Lpl, Maob, Mapk8ip1, Mbp, Mobp, Nr4a2, Pde10a, Plp1, Ptgds, Rgs4, Rtn4, Sgk1, Slc17a6, Syt2 (PMID 17266109)
- Ajuba, Casp1, Egf, Gnas, Kitl, Lep, P2ry1, Prkcd, Ptprcap, Selplg, Th (PMID 12105081)
- Dlg4 (PMID 25979765)

The compound results in decreased expression of mRNA:
- Adora2a, Arhgef9, Camk2a, Cnp, Cplx2, Drd1, Drd2, Gabbr1, Grin1, Mal, Reln, Syn2, Tac1, Ttr, Ywhab (PMID 17266109)
- Dnajc1, Hoxb9, Kcnh1, Smad5, Tead4, Zrsr2-ps1 (PMID 12105081)
- Grin2a (PMID 20659557)
- Homer1 (PMID 25979765)

The compound results in decreased expression of protein:
- Drd1, Drd2, Grin2a (PMID 20659557)
- Grin1 (PMID 28648819)

The compound results in increased activity of protein:
- Cyba, Sod1 (PMID 29037473)

The compound affects the localization of protein:
- Ncf1 (PMID 29037473)

The compound results in decreased activity of protein:
- Sod2 (PMID 29037473)

Interactions in context:
- [the compound co-treated with Dronabinol] results in decreased expression of CNR1 protein (PMID 28648819)
- acetovanillone inhibits the reaction [GPX1 protein affects the reaction [the compound results in increased activity of CYBA protein]] (PMID 29037473)
- ginsenoside Re inhibits the reaction [GPX1 protein affects the reaction [the compound results in increased activity of CYBA protein]] (PMID 29037473)
- ginsenoside Re inhibits the reaction [the compound results in increased activity of CYBA protein] (PMID 29037473)
- GPX1 protein affects the reaction [the compound results in increased activity of CYBA protein] (PMID 29037473)
- DDO protein affects the reaction [the compound results in decreased expression of HOMER1 mRNA] (PMID 25979765)
- DDO protein affects the reaction [the compound results in increased expression of DLG4 mRNA] (PMID 25979765)
- DDO protein affects the susceptibility to the compound (PMID 25979765)
- [DDO protein affects the susceptibility to the compound] which affects the expression of DLG4 mRNA (PMID 25979765)
- [DDO protein affects the susceptibility to the compound] which affects the expression of HOMER1 mRNA (PMID 25979765)
- NTSR1 gene affects the reaction [the compound results in decreased expression of DRD1 protein] (PMID 20659557)
- acetovanillone inhibits the reaction [GPX1 protein affects the reaction [the compound affects the localization of NCF1 protein]] (PMID 29037473)
- acetovanillone inhibits the reaction [GPX1 protein affects the reaction [the compound results in decreased activity of SOD2 protein]] (PMID 29037473)
- acetovanillone inhibits the reaction [GPX1 protein affects the reaction [the compound results in increased activity of SOD1 protein]] (PMID 29037473)
- ginsenoside Re inhibits the reaction [GPX1 protein affects the reaction [the compound affects the localization of NCF1 protein]] (PMID 29037473)
- ginsenoside Re inhibits the reaction [GPX1 protein affects the reaction [the compound results in decreased activity of SOD2 protein]] (PMID 29037473)
- ginsenoside Re inhibits the reaction [GPX1 protein affects the reaction [the compound results in increased activity of SOD1 protein]] (PMID 29037473)
- GPX1 protein affects the reaction [the compound affects the localization of NCF1 protein] (PMID 29037473)
- GPX1 protein affects the reaction [the compound results in decreased activity of SOD2 protein] (PMID 29037473)
- GPX1 protein affects the reaction [the compound results in increased activity of SOD1 protein] (PMID 29037473)
- [the compound co-treated with Dronabinol] results in decreased expression of GRIN1 protein (PMID 28648819)
- ginsenoside Re inhibits the reaction [the compound affects the localization of NCF1 protein] (PMID 29037473)
- the compound inhibits the reaction [Methamphetamine results in decreased activity of TH protein] (PMID 1381816)

Effects on cell and tissue processes:
- the compound affects adult locomotory behavior (PMID 15723099)
- the compound results in increased adult locomotory behavior (PMID 15084442)
- ginsenoside Re inhibits the reaction [the compound results in increased calcium import into the mitochondrion], in Prefrontal Cortex, Mitochondria (PMID 29037473)
- the compound results in increased calcium import into the mitochondrion, in Prefrontal Cortex, Mitochondria (PMID 29037473)
- acetovanillone inhibits the reaction [GPX1 protein affects the reaction [the compound results in decreased glutathione peroxidase activity]], in Prefrontal Cortex, Cytosol (PMID 29037473)
- acetovanillone inhibits the reaction [GPX1 protein affects the reaction [the compound results in decreased glutathione peroxidase activity]], in Prefrontal Cortex, Mitochondria (PMID 29037473)
- ginsenoside Re inhibits the reaction [GPX1 protein affects the reaction [the compound results in decreased glutathione peroxidase activity]], in Prefrontal Cortex, Cytosol (PMID 29037473)
- ginsenoside Re inhibits the reaction [GPX1 protein affects the reaction [the compound results in decreased glutathione peroxidase activity]], in Prefrontal Cortex, Mitochondria (PMID 29037473)
- ginsenoside Re inhibits the reaction [the compound results in decreased glutathione peroxidase activity], in Prefrontal Cortex, Cytosol (PMID 29037473)
- ginsenoside Re inhibits the reaction [the compound results in decreased glutathione peroxidase activity], in Prefrontal Cortex, Mitochondria (PMID 29037473)
- GPX1 protein affects the reaction [the compound results in decreased glutathione peroxidase activity], in Prefrontal Cortex, Cytosol (PMID 29037473)
- GPX1 protein affects the reaction [the compound results in decreased glutathione peroxidase activity], in Prefrontal Cortex, Mitochondria (PMID 29037473)
- the compound results in decreased glutathione peroxidase activity, in Prefrontal Cortex, Cytosol (PMID 29037473)
- the compound results in decreased glutathione peroxidase activity, in Prefrontal Cortex, Mitochondria (PMID 29037473)
- nuciferine inhibits the reaction [the compound results in increased locomotion involved in locomotory behavior] (PMID 26963248)
- [the compound co-treated with Dronabinol] results in increased locomotion involved in locomotory behavior (PMID 28648819)
- the compound results in increased locomotion involved in locomotory behavior (PMID 26963248)
- [Dronabinol co-treated with the compound] results in decreased memory (PMID 28648819)
- the compound results in decreased memory (PMID 28648819)
- acetovanillone inhibits the reaction [GPX1 protein affects the reaction [the compound results in decreased NADH dehydrogenase (ubiquinone) activity]], in Prefrontal Cortex, Mitochondria (PMID 29037473)
- ginsenoside Re inhibits the reaction [GPX1 protein affects the reaction [the compound results in decreased NADH dehydrogenase (ubiquinone) activity]], in Prefrontal Cortex, Mitochondria (PMID 29037473)
- ginsenoside Re inhibits the reaction [the compound results in decreased NADH dehydrogenase (ubiquinone) activity], in Prefrontal Cortex, Mitochondria (PMID 29037473)
- GPX1 protein affects the reaction [the compound results in decreased NADH dehydrogenase (ubiquinone) activity], in Prefrontal Cortex, Mitochondria (PMID 29037473)
- the compound results in decreased NADH dehydrogenase (ubiquinone) activity, in Prefrontal Cortex, Mitochondria (PMID 29037473)
- DDO protein affects the reaction [the compound results in decreased prepulse inhibition] (PMID 25771393)
- nuciferine affects the reaction [the compound affects prepulse inhibition] (PMID 26963248)
- the compound affects prepulse inhibition (PMID 26963248)
- the compound results in decreased prepulse inhibition (PMID 25771393)
- acetovanillone inhibits the reaction [GPX1 protein affects the reaction [the compound results in increased protein oxidation]], in Prefrontal Cortex, Cytosol (PMID 29037473)
- acetovanillone inhibits the reaction [GPX1 protein affects the reaction [the compound results in increased protein oxidation]], in Prefrontal Cortex, Mitochondria (PMID 29037473)
- ginsenoside Re inhibits the reaction [GPX1 protein affects the reaction [the compound results in increased protein oxidation]], in Prefrontal Cortex, Cytosol (PMID 29037473)
- ginsenoside Re inhibits the reaction [GPX1 protein affects the reaction [the compound results in increased protein oxidation]], in Prefrontal Cortex, Mitochondria (PMID 29037473)
- ginsenoside Re inhibits the reaction [the compound results in increased protein oxidation], in Prefrontal Cortex, Mitochondria (PMID 29037473)
- GPX1 protein affects the reaction [the compound results in increased protein oxidation], in Prefrontal Cortex, Cytosol (PMID 29037473)
- GPX1 protein affects the reaction [the compound results in increased protein oxidation], in Prefrontal Cortex, Mitochondria (PMID 29037473)
- the compound results in increased protein oxidation, in Prefrontal Cortex, Cytosol (PMID 29037473)
- the compound results in increased protein oxidation, in Prefrontal Cortex, Mitochondria (PMID 29037473)
- ginsenoside Re inhibits the reaction [GPX1 protein affects the reaction [the compound results in increased reactive oxygen species biosynthetic process]], in Prefrontal Cortex, Cytosol (PMID 29037473)
- ginsenoside Re inhibits the reaction [GPX1 protein affects the reaction [the compound results in increased reactive oxygen species biosynthetic process]], in Prefrontal Cortex, Mitochondria (PMID 29037473)
- ginsenoside Re inhibits the reaction [the compound results in increased reactive oxygen species biosynthetic process], in Prefrontal Cortex, Mitochondria (PMID 29037473)
- GPX1 protein affects the reaction [the compound results in increased reactive oxygen species biosynthetic process], in Prefrontal Cortex, Cytosol (PMID 29037473)
- GPX1 protein affects the reaction [the compound results in increased reactive oxygen species biosynthetic process], in Prefrontal Cortex, Mitochondria (PMID 29037473)
- the compound results in increased reactive oxygen species biosynthetic process, in Prefrontal Cortex, Cytosol (PMID 29037473)
- the compound results in increased reactive oxygen species biosynthetic process, in Prefrontal Cortex, Mitochondria (PMID 29037473)
- acetovanillone inhibits the reaction [GPX1 protein affects the reaction [the compound affects regulation of mitochondrial membrane potential]], in Prefrontal Cortex, Mitochondria (PMID 29037473)
- ginsenoside Re inhibits the reaction [GPX1 protein affects the reaction [the compound affects regulation of mitochondrial membrane potential]], in Prefrontal Cortex, Mitochondria (PMID 29037473)
- ginsenoside Re inhibits the reaction [the compound affects regulation of mitochondrial membrane potential], in Prefrontal Cortex, Mitochondria (PMID 29037473)
- GPX1 protein affects the reaction [the compound affects regulation of mitochondrial membrane potential], in Prefrontal Cortex, Mitochondria (PMID 29037473)
- the compound affects regulation of mitochondrial membrane potential, in Prefrontal Cortex, Mitochondria (PMID 29037473)
- [the compound co-treated with Dronabinol] results in decreased response to environmental enrichment (PMID 28648819)
- acetovanillone inhibits the reaction [GPX1 protein affects the reaction [the compound results in decreased short-term memory]] (PMID 29037473)
- ginsenoside Re inhibits the reaction [GPX1 protein affects the reaction [the compound results in decreased short-term memory]] (PMID 29037473)
- ginsenoside Re inhibits the reaction [the compound results in decreased short-term memory] (PMID 29037473)
- GPX1 protein affects the reaction [the compound results in decreased short-term memory] (PMID 29037473)
- the compound results in decreased short-term memory (PMID 29037473)
- acetovanillone inhibits the reaction [GPX1 protein affects the reaction [the compound results in decreased social behavior]] (PMID 29037473)
- ginsenoside Re inhibits the reaction [GPX1 protein affects the reaction [the compound results in decreased social behavior]] (PMID 29037473)
- ginsenoside Re inhibits the reaction [the compound results in decreased social behavior] (PMID 29037473)
- GPX1 protein affects the reaction [the compound results in decreased social behavior] (PMID 29037473)
- PGW5 compound inhibits the reaction [the compound affects social behavior] (PMID 24389121)
- the compound affects social behavior (PMID 24389121)
- the compound results in decreased social behavior (PMID 29037473)
- nuciferine inhibits the reaction [the compound results in increased startle response] (PMID 26963248)
- the compound results in increased startle response (PMID 26963248)
- acetovanillone inhibits the reaction [GPX1 protein affects the reaction [the compound results in decreased succinate dehydrogenase (ubiquinone) activity]], in Prefrontal Cortex, Mitochondria (PMID 29037473)
- ginsenoside Re inhibits the reaction [GPX1 protein affects the reaction [the compound results in decreased succinate dehydrogenase (ubiquinone) activity]], in Prefrontal Cortex, Mitochondria (PMID 29037473)
- GPX1 protein affects the reaction [the compound results in decreased succinate dehydrogenase (ubiquinone) activity], in Prefrontal Cortex, Mitochondria (PMID 29037473)
- the compound results in decreased succinate dehydrogenase (ubiquinone) activity, in Prefrontal Cortex, Mitochondria (PMID 29037473)

Compound: Phencyclidine (MeSH D010622)
